Regulon: FabR regulon
Species: Actinobacillus succinogenes 130Z
Database: RegPrecise 3
Biological process: Fatty acid biosynthesis
Effector: Unsaturated acyl-ACP; Unsaturated acyl-CoA
Regulator family: TetR
Regulator locus tag: Asuc_0392
Regulog: FabR - Pasteurellales
Regulator type: Transcription factor
Regulation mode: repressor
Size: 2 genes in 2 operons
Method: comparative genomics reconstruction; positions are relative to the first gene's start codon

Regulated operons:
- fabA. Site: AGCGTACATGTGTTAGCT at -107 (score 6). Genes: fabA (Asuc_1443): 3-hydroxydecanoyl-[acyl-carrier-protein] dehydratase (EC 4.2.1.60).
- fabB. Site: AGCTTACAAGTGTAAGGT at -50 (score 5.7). Genes: fabB (Asuc_0888): 3-oxoacyl-[acyl-carrier-protein] synthase, KASI (EC 2.3.1.41).
